ribonuclease E
KEGG ortholog K08300
Symbol: rne
EC: 3.1.26.12

## Pathways
RNA degradation (map03018)

## Functional classification
KEGG Orthology (KO) > Brite Hierarchies > Protein families: genetic information processing > Messenger RNA biogenesis
KEGG Orthology (KO) > Brite Hierarchies > Protein families: genetic information processing > Ribosome biogenesis
Enzymes > 3. Hydrolases > 3.1  Acting on ester bonds > 3.1.26  Endoribonucleases producing 5'-phosphomonoesters > 3.1.26.12  ribonuclease E
Messenger RNA biogenesis > Prokaryotic type > Bacterial mRNA degradation factors > RNA degradosome components > Ribonucreases
Ribosome biogenesis > Prokaryotic type > rRNA processing factors

## Genes in model organisms
Escherichia coli K-12 MG1655: rne
Mycobacterium tuberculosis H37Rv: rne
Pseudomonas aeruginosa PAO1: rne
Synechocystis sp. PCC 6803: rne

## Cross-references
COG: COG1530
GO: 0008995

## References
Carpousis AJ. The RNA degradosome of Escherichia coli: an mRNA-degrading machine assembled on RNase E. Annu Rev Microbiol 61:71-87 (2007) doi:10.1146/annurev.micro.61.080706.093440
Marcaida MJ et al. The RNA degradosome: life in the fast lane of adaptive molecular evolution. Trends Biochem Sci 31:359-65 (2006) doi:10.1016/j.tibs.2006.05.005
Garrey SM et al. Substrate binding and active site residues in RNases E and G: role of the 5'-sensor. J Biol Chem 284:31843-50 (2009) doi:10.1074/jbc.M109.063263
